Organism: Aspergillus niger (strain ATCC MYA-4892 / CBS 513.88 / FGSC A1513)

Sub-pathway: AMP from IMP
Step 1 of 2: Adenylosuccinate synthetase, gene An01g13920, UniProt A2QB52, EC 6.3.4.4
  IMP + L-aspartate + GTP = N(6)-(1,2-dicarboxyethyl)-AMP + GDP + phosphate + 2 H(+) [RHEA:15753]
  Cofactors: Mg(2+)
  Location: Cytoplasm
  Function: Plays an important role in the de novo pathway and in the salvage pathway of purine nucleotide biosynthesis. Catalyzes the first committed step in the biosynthesis of AMP from IMP (By similarity).
  Evidence for the pathway: by sequence model

Pathway: AMP biosynthesis via de novo pathway (purine metabolism) in Aspergillus niger (strain ATCC MYA-4892 / CBS 513.88 / FGSC A1513).
